MID1 (midline 1 (Opitz/BBB syndrome))
Signalling relations curated in SPIKE. Organism: Homo sapiens.

Interacts with: UBE2L3 (Y2H) [PMID 19549727]; UBE2V1 (Y2H) [PMID 19549727]; UBE2D1 (Y2H) [PMID 19549727]; UBE2E1 (Y2H) [PMID 19549727]; UBE2D3 (Y2H) [PMID 19549727]; UBE2D2 (Y2H) [PMID 19549727]; MID2 (IP) [PMID 16713569]; UBE2D4 (Y2H) [PMID 19549727]; UBE2E3 (Y2H) [PMID 19549727]; ZMYND10 (Y2H) [PMID 19549727]; UBE2L6 (Y2H) [PMID 19549727]